Causal activity model. Organism: Homo sapiens.

1. G protein-coupled serotonin receptor activity, enabled by HTR7 [direct assay: PMID 35714614]
   input: GNAS [PMID 35714614]
   occurs in: plasma membrane [PMID 22448645]
   part of: adenylate cyclase-activating serotonin receptor signaling pathway [PMID 35714614]
   small-molecule activator (+): serotonin(1+)
   directly positively regulates (+) step 2 (GNAS G protein activity) [direct assay: PMID 35714614]
2. G protein activity, enabled by GNAS [direct assay: PMID 17110384]
   occurs in: cytoplasmic side of plasma membrane [PMID 12135370]
   part of: adenylate cyclase-activating serotonin receptor signaling pathway [PMID 17110384]
   directly positively regulates (+) step 3 (ADCY6 adenylate cyclase activity) [direct assay: PMID 17110384]
3. adenylate cyclase activity, enabled by ADCY6 [direct assay: PMID 17916776, PMID 23842570]
   output: 3',5'-cyclic AMP [PMID 17916776, PMID 23842570]
   part of: adenylate cyclase-activating serotonin receptor signaling pathway [PMID 17110384]

Gene products: ADCY6, GNAS, HTR7

Model: HTR7-mediated serotonin signaling G-alpha-s ("stimulatory", activating adenylate cyclase) (Human).